Neuraminidase (gene NA, UniProt P03473, HMDBP14375)

Organism: Influenza A virus (A/nt/60/1968(H3N2))
EC: 3.2.1.18
Specific function: Catalyzes the removal of terminal sialic acid residues from viral and cellular glycoconjugates. Cleaves off the terminal sialic acids on the glycosylated HA during virus budding to facilitate virus release. Additionally helps virus spread through the circulation by further removing sialic acids from the cell surface. These cleavages prevent self-aggregation and ensure the efficient spread of the progeny virus from cell to cell. Otherwise, infection would be limited to one round of replication. Described as a receptor-destroying enzyme because it cleaves a terminal sialic acid from the cellular receptors. May facilitate viral invasion of the upper airways by cleaving the sialic acid moieties on the mucin of the airway epithelial cells. Likely to plays a role in the budding process through its association with lipid rafts during intracellular transport. May additionally display a raft-association independent effect on budding. Plays a role in the determination of host range restriction on replication and virulence. Sialidase activity in late endosome/lysosome traffic seems to enhance virus replication.
Domains: Neur (PF00064)

Gene Ontology:
Biological process: viral budding from plasma membrane; carbohydrate metabolic process
Cellular component: virion membrane; host cell plasma membrane; integral to membrane
Molecular function: exo-alpha-(2->8)-sialidase activity; exo-alpha-(2->6)-sialidase activity; exo-alpha-(2->3)-sialidase activity; metal ion binding

References:
PMID 16192481, PMID 15567494, PMID 15744059, PMID 6752886